CDA (Homo sapiens): relations recorded in Recon X
The pairs below are inferred automatically from reactions and complexes. Any citations are for those, not for the pair itself.

CDA catalyses a step that follows the step catalysed by HMGCR [PMID 7923172, 8001985, 8422236, 9923963, 11306702, 14744791 and 1 more]; NT5C [PMID 7923172, 8001985, 8422236, 11133996, 14744791, 15087440]; NT5C3A [PMID 7923172, 8001985, 8422236, 11795870, 14744791, 15087440]; SLC28A3 [PMID 7923172, 8001985, 8422236, 12856181, 14744791, 15087440]; SLC29A1 [PMID 7923172, 8001985, 8422236, 10722669, 12838422, 14607828 and 2 more]; SLC29A2 [PMID 7923172, 8001985, 8422236, 10722669, 12838422, 14744791 and 1 more]; SLC29A3 [PMID 2925670, 7923172, 8001985, 8422236, 12838422, 14744791 and 2 more].
CDA catalyses a step that precedes the step catalysed by AKR1A1 [PMID 7923172, 8001985, 8422236, 12009299, 12669231, 14744791 and 1 more]; AKR1B1 [PMID 7923172, 8001985, 8422236, 12009299, 12669231, 14744791 and 1 more]; CTPS1 [PMID 7923172, 8001985, 8422236, 14744791, 15087440]; DCTD [PMID 7642519, 7685356, 7923172, 8001985, 8422236, 14744791 and 1 more]; GLUL [PMID 7923172, 8001985, 8422236, 8551033, 9359847, 14744791 and 4 more]; HIBCH [PMID 3888072, 7923172, 8001985, 8422236, 14744791, 15087440]; LGSN [PMID 7923172, 8001985, 8422236, 14744791, 15087440]; PNP [PMID 6087295, 7923172, 8001985, 8422236, 9305963, 11278417 and 3 more]; PNPO [PMID 6380540, 7923172, 8001985, 8422236, 14744791, 15087440]; RHBG [PMID 1417776, 7923172, 8001985, 8422236, 8595899, 10444453 and 6 more]; SLC12A1 [PMID 7629105, 7923172, 8001985, 8422236, 8640224, 10617769 and 4 more]; SLC12A4 [PMID 7923172, 8001985, 8422236, 8663127, 10187864, 10347194 and 5 more]; SLC12A6 [PMID 7923172, 8001985, 8422236, 8663127, 10187864, 10347194 and 5 more]; SLC12A7 [PMID 7923172, 8001985, 8422236, 8663127, 10187864, 10347194 and 5 more]; SLC24A2 [PMID 7923172, 8001985, 8422236, 9478004, 10484410, 10662833 and 5 more]; SLC29A1 [PMID 7923172, 8001985, 8422236, 10722669, 12838422, 14607828 and 2 more]; SLC29A2 [PMID 7923172, 8001985, 8422236, 10722669, 12838422, 14744791 and 1 more]; SLC29A3 [PMID 2925670, 7923172, 8001985, 8422236, 12838422, 14744791 and 2 more]; SLC9A1 [PMID 2536298, 2581505, 7631746, 7923172, 8001985, 8199403 and 6 more]; SLC9A2 [PMID 2536298, 2581505, 7631746, 7923172, 8001985, 8199403 and 6 more]; SLC9A3 [PMID 2536298, 2581505, 7631746, 7923172, 8001985, 8199403 and 6 more]; TK1 [PMID 7923172, 8001985, 8422236, 9342341, 12535661, 14744791 and 2 more]; TK2 [PMID 7923172, 8001985, 8422236, 9342341, 9989599, 12535661 and 2 more]; UCK1 [PMID 7923172, 8001985, 8422236, 8812458, 11306702, 12199906 and 2 more]; UCK2 [PMID 7923172, 8001985, 8422236, 8812458, 11306702, 12199906 and 2 more].
CDA catalyses a step that precedes the step catalysed by UPP2 [PMID 6087295, 7488099, 7923172, 8001985, 8422236, 9305963 and 7 more].
CDA controls consumption of 2'-deoxycytidine [PMID 7923172, 8001985, 8422236, 14744791, 15087440, 15689149]; cytidine [PMID 7923172, 8001985, 8422236, 14744791, 15087440, 15689149].
CDA controls production of 2'-deoxyuridine [PMID 7923172, 8001985, 8422236, 14744791, 15087440, 15689149]; ammonium [PMID 7923172, 8001985, 8422236, 14744791, 15087440, 15689149]; uridine [PMID 7923172, 8001985, 8422236, 14744791, 15087440, 15689149].